Compound: 3-Hydroxyestra-1,3,5(10)-trien-16-one
KEGG compound C15215

[Properties]
Formula: C18H22O2
Exact mass: 270.162
Mol weight: 270.3661

[Cross-references]
PubChem: 17396212
ChEBI: 79727
NIKKAJI: J530.371K
